Recon3D flux-consistent model: Oxidative phosphorylation (part 2 of 2)
Organism: Homo sapiens
10 reactions and 101 genes.

(continued) ATP5ME) or (ATP5MG and NSF and ATP5MC1 and ATP5PD and ATP5PF and ATP5MF and ATP5ME and ATP5PB) or (ATP5MG and NSF and ATP5MC1 and ATP5MF and ATP5PD and ATP5PF and ATP5ME and ATP5PB) or (ATP5MG and NSF and ATP5PD and ATP5PF and ATP5MC2 and ATP5PB and ATP5MF and ATP5ME) or (NSF and ATP5MF and ATP5PB and ATP5PD and ATP5PF and ATP5ME and ATP5MC3 and ATP5MG) or (ATP5MG and ATP5MC2 and NSF and ATP5PD and ATP5MF and ATP5PB and ATP5PF and ATP5ME) or (NSF and ATP5MF and ATP5PB and ATP5PD and ATP5ME and ATP5MC3 and ATP5MG and ATP5PF) or (ATP5MC2 and NSF and ATP5PB and ATP5PD and ATP5ME and ATP5MG and ATP5MF and ATP5PF) or (ATP5MC3 and NSF and ATP5MF and ATP5PB and ATP5PD and ATP5ME and ATP5MG and ATP5PF) or (NSF and ATP5PD and ATP5PF and ATP5ME and ATP5MC3 and ATP5PB and ATP5MG and ATP5MF) or (NSF and ATP5PB and ATP5PF and ATP5PD and ATP5ME and ATP5MC3 and ATP5MG and ATP5MF) or (ATP5MG and NSF and ATP5PD and ATP5MF and ATP5PB and ATP5PF and ATP5MC1 and ATP5ME) or (NSF and ATP5MF and ATP5PB and ATP5PD and ATP5MC1 and ATP5ME and ATP5MG and ATP5PF) or (NSF and ATP5MF and ATP5PB and ATP5PD and ATP5ME and ATP5MG and ATP5PF and ATP5MC3) or (ATP5MG and NSF and ATP5PD and ATP5PF and ATP5MC2 and ATP5MF and ATP5ME and ATP5PB) or (ATP5MG and NSF and ATP5MC1 and ATP5MF and ATP5PB and ATP5PD and ATP5PF and ATP5ME) or (ATP5MG and ATP5MC2 and NSF and ATP5PD and ATP5PF and ATP5MF and ATP5ME and ATP5PB) or (NSF and ATP5PB and ATP5PD and ATP5PF and ATP5ME and ATP5MG and ATP5MC2 and ATP5MF) or (ATP5MG and NSF and ATP5PD and ATP5MF and ATP5PF and ATP5MC2 and ATP5PB and ATP5ME) or (ATP5MC3 and NSF and ATP5PD and ATP5ME and ATP5PB and ATP5MG and ATP5MF and ATP5PF) or (ATP5MG and ATP5MC2 and NSF and ATP5PD and ATP5MF and ATP5PF and ATP5PB and ATP5ME) or (NSF and ATP5PB and ATP5PD and ATP5ME and ATP5MG and ATP5MF and ATP5MC3 and ATP5PF) or (ATP5MC2 and NSF and ATP5PB and ATP5PD and ATP5PF and ATP5ME and ATP5MG and ATP5MF) or (ATP5MG and NSF and ATP5PD and ATP5MF and ATP5PF and ATP5MC3 and ATP5ME and ATP5PB) or (NSF and ATP5PB and ATP5PD and ATP5ME and ATP5MG and ATP5PF and ATP5MC3 and ATP5MF) or (ATP5MG and NSF and ATP5PD and ATP5MF and ATP5PB and ATP5PF and ATP5ME and ATP5MC3) or (ATP5MG and NSF and ATP5PD and ATP5MF and ATP5PB and ATP5PF and ATP5ME and ATP5MC3) or (ATP5MC3 and NSF and ATP5PB and ATP5PD and ATP5ME and ATP5MG and ATP5PF and ATP5MF) or (ATP5MC3 and ATP5MG and NSF and ATP5PD and ATP5MF and ATP5PB and ATP5PF and ATP5ME) or (NSF and ATP5PB and ATP5PD and ATP5MC1 and ATP5ME and ATP5MG and ATP5MF and ATP5PF) or (ATP5MG and NSF and ATP5PD and ATP5MF and ATP5MC3 and ATP5PF and ATP5ME and ATP5PB) or (NSF and ATP5PD and ATP5PF and ATP5ME and ATP5MC3 and ATP5PB and ATP5MG and ATP5MF) or (ATP5MG and NSF and ATP5PD and ATP5MF and ATP5PB and ATP5MC3 and ATP5PF and ATP5ME) or (ATP5MG and NSF and ATP5PD and ATP5PF and ATP5MF and ATP5ME and ATP5MC3 and ATP5PB) or (NSF and ATP5PB and ATP5PD and ATP5ME and ATP5MC3 and ATP5MG and ATP5MF and ATP5PF) or (ATP5MG and ATP5MC2 and NSF and ATP5PD and ATP5PB and ATP5PF and ATP5MF and ATP5ME) or (NSF and ATP5PF and ATP5PB and ATP5PD and ATP5MC1 and ATP5ME and ATP5MG and ATP5MF) or (ATP5MC3 and NSF and ATP5PD and ATP5PF and ATP5ME and ATP5PB and ATP5MG and ATP5MF) or (ATP5MG and ATP5MC2 and NSF and ATP5PD and ATP5MF and ATP5PF and ATP5ME and ATP5PB) or (ATP5MG and NSF and ATP5PD and ATP5PB and ATP5MF and ATP5MC3 and ATP5PF and ATP5ME) or (ATP5MG and NSF and ATP5PD and ATP5MF and ATP5PB and ATP5PF and ATP5MC3 and ATP5ME) or (NSF and ATP5PB and ATP5PD and ATP5PF and ATP5ME and ATP5MG and ATP5MC2 and ATP5MF) or (ATP5MG and NSF and ATP5PD and ATP5PB and ATP5MF and ATP5MC2 and ATP5PF and ATP5ME) or (ATP5MC3 and ATP5MG and NSF and ATP5PD and ATP5MF and ATP5PF and ATP5ME and ATP5PB) or (NSF and ATP5MF and ATP5PD and ATP5ME and ATP5PB and ATP5MG and ATP5MC2 and ATP5PF) or (NSF and ATP5PB and ATP5PD and ATP5PF and ATP5MC1 and ATP5ME and ATP5MG and ATP5MF) or (ATP5MC2 and NSF and ATP5MF and ATP5PB and ATP5PD and ATP5ME and ATP5MG and ATP5PF) or (ATP5MC3 and ATP5MG and NSF and ATP5PD and ATP5PB and ATP5PF and ATP5MF and ATP5ME) or (ATP5MC3 and ATP5MG and NSF and ATP5PD and ATP5MF and ATP5PF and ATP5ME and ATP5PB) or (ATP5MG and NSF and ATP5PD and ATP5PB and ATP5MF and ATP5MC1 and ATP5PF and ATP5ME) or (ATP5MG and NSF and ATP5PD and ATP5MF and ATP5MC2 and ATP5PB and ATP5PF and ATP5ME) or (ATP5MG and NSF and ATP5MC1 and ATP5PD and ATP5PB and ATP5MF and ATP5PF and ATP5ME) or (ATP5MC3 and ATP5MG and NSF and ATP5PD and ATP5MF and ATP5PB and ATP5PF and ATP5ME) or (ATP5MG and NSF and ATP5MC1 and ATP5PD and ATP5MF and ATP5PB and ATP5PF and ATP5ME) or (ATP5MG and NSF and ATP5PD and ATP5MF and ATP5PB and ATP5PF and ATP5MC1 and ATP5ME) or (ATP5MG and NSF and ATP5PD and ATP5MF and ATP5PF and ATP5ME and ATP5MC3 and ATP5PB) or (ATP5MC2 and NSF and ATP5PB and ATP5PD and ATP5PF and ATP5ME and ATP5MG and ATP5MF) or (ATP5MG and NSF and ATP5MC1 and ATP5PD and ATP5PB and ATP5MF and ATP5PF and ATP5ME) or (NSF and ATP5MF and ATP5PB and ATP5PD and ATP5ME and ATP5MC3 and ATP5MG and ATP5PF) or (NSF and ATP5PB and ATP5PD and ATP5ME and ATP5MC3 and ATP5MG and ATP5PF and ATP5MF) or (ATP5MG and NSF and ATP5MC1 and ATP5PB and ATP5PD and ATP5PF and ATP5MF and ATP5ME) or (ATP5MC3 and ATP5MG and NSF and ATP5PD and ATP5PB and ATP5PF and ATP5MF and ATP5ME) or (ATP5MG and NSF and ATP5PD and ATP5MF and ATP5PF and ATP5MC1 and ATP5ME and ATP5PB) or (ATP5MG and NSF and ATP5MC1 and ATP5PB and ATP5MF and ATP5PD and ATP5PF and ATP5ME) or (ATP5MC3 and NSF and ATP5MF and ATP5PD and ATP5PF and ATP5ME and ATP5PB and ATP5MG) or (ATP5MG and NSF and ATP5PD and ATP5PB and ATP5PF and ATP5MF and ATP5MC3 and ATP5ME) or (ATP5MG and NSF and ATP5PD and ATP5MF and ATP5PF and ATP5MC1 and ATP5ME and ATP5PB) or (ATP5MG and NSF and ATP5PD and ATP5PB and ATP5MF and ATP5PF and ATP5ME and ATP5MC3) or (ATP5MG and NSF and ATP5PD and ATP5MF and ATP5MC2 and ATP5PF and ATP5ME and ATP5PB) or (NSF and ATP5PB and ATP5PD and ATP5ME and ATP5MG and ATP5MC2 and ATP5MF and ATP5PF) or (NSF and ATP5MF and ATP5PB and ATP5PD and ATP5PF and ATP5ME and ATP5MG and ATP5MC3) or (ATP5MG and NSF and ATP5PD and ATP5PB and ATP5MF and ATP5MC2 and ATP5PF and ATP5ME) or (ATP5MC2 and NSF and ATP5MF and ATP5PB and ATP5PD and ATP5PF and ATP5ME and ATP5MG) or (NSF and ATP5MF and ATP5PB and ATP5PD and ATP5MC1 and ATP5ME and ATP5MG and ATP5PF) or (NSF and ATP5MF and ATP5PF and ATP5PD and ATP5ME and ATP5PB and ATP5MG and ATP5MC2) or (ATP5MG and NSF and ATP5MC1 and ATP5PD and ATP5MF and ATP5PF and ATP5ME and ATP5PB) or (ATP5MG and NSF and ATP5MC1 and ATP5PD and ATP5PF and ATP5MF and ATP5ME and ATP5PB) or (ATP5MG and NSF and ATP5PD and ATP5PF and ATP5MF and ATP5MC1 and ATP5ME and ATP5PB) or (ATP5MG and NSF and ATP5PD and ATP5MF and ATP5MC1 and ATP5PF and ATP5ME and ATP5PB) or (ATP5MG and NSF and ATP5MC1 and ATP5PD and ATP5PF and ATP5MF and ATP5ME and ATP5PB) or (ATP5MC2 and NSF and ATP5PD and ATP5ME and ATP5PB and ATP5MG and ATP5PF and ATP5MF) or (ATP5MG and NSF and ATP5PD and ATP5MF and ATP5PB and ATP5MC1 and ATP5PF and ATP5ME) or (NSF and ATP5PD and ATP5ME and ATP5MC3 and ATP5PB and ATP5MG and ATP5MF and ATP5PF) or (ATP5MG and NSF and ATP5PD and ATP5MF and ATP5PB and ATP5PF and ATP5MC3 and ATP5ME) or (ATP5MG and ATP5MC2 and NSF and ATP5PD and ATP5PB and ATP5MF and ATP5PF and ATP5ME) or (ATP5MG and NSF and ATP5PD and ATP5PB and ATP5MF and ATP5PF and ATP5MC3 and ATP5ME) or (ATP5MG and NSF and ATP5PD and ATP5PF and ATP5MF and ATP5MC3 and ATP5ME and ATP5PB) or (ATP5MG and ATP5MC2 and NSF and ATP5PD and ATP5MF and ATP5PB and ATP5PF and ATP5ME) or (ATP5MC3 and NSF and ATP5MF and ATP5PB and ATP5PD and ATP5PF and ATP5ME and ATP5MG) or (ATP5MG and NSF and ATP5PD and ATP5PB and ATP5PF and ATP5MF and ATP5ME and ATP5MC3) or (ATP5MC3 and NSF and ATP5PB and ATP5PD and ATP5ME and ATP5MG and ATP5MF and ATP5PF) or (ATP5MC3 and ATP5MG and NSF and ATP5PD and ATP5MF and ATP5PB and ATP5PF and ATP5ME) or (ATP5MC2 and NSF and ATP5PD and ATP5ME and ATP5PB and ATP5MG and ATP5MF and ATP5PF) or (NSF and ATP5PB and ATP5PD and ATP5MC1 and ATP5ME and ATP5MG and ATP5PF and ATP5MF) or (NSF and ATP5MF and ATP5PD and ATP5ME and ATP5MC3 and ATP5PB and ATP5MG and ATP5PF) or (ATP5MG and NSF and ATP5PD and ATP5MC2 and ATP5MF and ATP5PF and ATP5ME and ATP5PB) or (NSF and ATP5PF and ATP5PB and ATP5PD and ATP5ME and ATP5MG and ATP5MC3 and ATP5MF) or (ATP5MG and NSF and ATP5PD and ATP5PB and ATP5PF and ATP5MC2 and ATP5MF and ATP5ME) or (ATP5MC3 and ATP5MG and NSF and ATP5PD and ATP5MF and ATP5PF and ATP5ME and ATP5PB) or (ATP5MG and NSF and ATP5MC1 and ATP5MF and ATP5PB and ATP5PD and ATP5PF and ATP5ME) or (ATP5MC3 and ATP5MG and NSF and ATP5PD and ATP5MF and ATP5PF and ATP5ME and ATP5PB) or (ATP5MC3 and NSF and ATP5MF and ATP5PD and ATP5ME and ATP5PB and ATP5MG and ATP5PF) or (ATP5MG and ATP5MC2 and NSF and ATP5PD and ATP5PB and ATP5MF and ATP5PF and ATP5ME) or (NSF and ATP5MF and ATP5PD and ATP5ME and ATP5MC3 and ATP5PB and ATP5MG and ATP5PF) or (NSF and ATP5MF and ATP5PD and ATP5MC1 and ATP5ME and ATP5PB and ATP5MG and ATP5PF) or (NSF and ATP5MF and ATP5PD and ATP5MC1 and ATP5ME and ATP5PB and ATP5MG and ATP5PF) or (NSF and ATP5PB and ATP5PD and ATP5ME and ATP5MG and ATP5MF and ATP5MC3 and ATP5PF) or (ATP5MG and NSF and ATP5PD and ATP5MF and ATP5PF and ATP5PB and ATP5ME and ATP5MC3) or (ATP5MG and NSF and ATP5PD and ATP5MF and ATP5PB and ATP5PF and ATP5ME and ATP5MC3) or (ATP5MG and NSF and ATP5PD and ATP5PB and ATP5MF and ATP5PF and ATP5ME and ATP5MC3) or (NSF and ATP5PB and ATP5PD and ATP5MC1 and ATP5ME and ATP5MG and ATP5MF and ATP5PF) or (ATP5MG and NSF and ATP5MC1 and ATP5PD and ATP5PB and ATP5PF and ATP5MF and ATP5ME) or (ATP5MC2 and NSF and ATP5MF and ATP5PD and ATP5ME and ATP5PB and ATP5MG and ATP5PF) or (NSF and ATP5PB and ATP5PD and ATP5ME and ATP5MC3 and ATP5MG and ATP5MF and ATP5PF) or (ATP5MG and NSF and ATP5PD and ATP5PF and ATP5MF and ATP5PB and ATP5MC1 and ATP5ME) or (NSF and ATP5PB and ATP5PD and ATP5PF and ATP5ME and ATP5MC3 and ATP5MG and ATP5MF) or (NSF and ATP5PD and ATP5ME and ATP5PB and ATP5MG and ATP5MC2 and ATP5MF and ATP5PF) or (NSF and ATP5MF and ATP5PB and ATP5PD and ATP5ME and ATP5MG and ATP5PF and ATP5MC3) or (ATP5MG and ATP5MC2 and NSF and ATP5PD and ATP5MF and ATP5PF and ATP5ME and ATP5PB) or (ATP5MG and NSF and ATP5PD and ATP5PF and ATP5MF and ATP5MC2 and ATP5ME and ATP5PB) or (NSF and ATP5PB and ATP5PD and ATP5MC1 and ATP5ME and ATP5MG and ATP5MF and ATP5PF) or (NSF and ATP5MF and ATP5PB and ATP5PD and ATP5PF and ATP5ME and ATP5MG and ATP5MC2) or (ATP5MG and NSF and ATP5PD and ATP5MF and ATP5PB and ATP5MC3 and ATP5PF and ATP5ME) or (ATP5MC3 and NSF and ATP5PD and ATP5PF and ATP5ME and ATP5PB and ATP5MG and ATP5MF) or (NSF and ATP5MF and ATP5PB and ATP5PD and ATP5PF and ATP5ME and ATP5MC3 and ATP5MG) or (NSF and ATP5MF and ATP5PD and ATP5ME and ATP5PB and ATP5MG and ATP5MC2 and ATP5PF) or (ATP5MG and NSF and ATP5MC1 and ATP5MF and ATP5PD and ATP5PF and ATP5ME and ATP5PB) or (ATP5MG and ATP5MC2 and NSF and ATP5PD and ATP5MF and ATP5PB and ATP5PF and ATP5ME) or (ATP5MG and NSF and ATP5PD and ATP5PB and ATP5MF and ATP5MC3 and ATP5PF and ATP5ME) or (ATP5MG and ATP5MC2 and NSF and ATP5PD and ATP5PB and ATP5PF and ATP5MF and ATP5ME) or (ATP5MC3 and NSF and ATP5PB and ATP5PD and ATP5ME and ATP5MG and ATP5MF and ATP5PF) or (ATP5MG and NSF and ATP5MC1 and ATP5PD and ATP5PB and ATP5MF and ATP5PF and ATP5ME) or (ATP5MG and NSF and ATP5MC1 and ATP5PD and ATP5MF and ATP5PB and ATP5PF and ATP5ME) or (ATP5MG and NSF and ATP5MC1 and ATP5PB and ATP5MF and ATP5PD and ATP5PF and ATP5ME) or (ATP5MG and NSF and ATP5PD and ATP5PB and ATP5MC2 and ATP5PF and ATP5MF and ATP5ME) or (NSF and ATP5PB and ATP5PF and ATP5PD and ATP5ME and ATP5MG and ATP5MC2 and ATP5MF) or (ATP5MC3 and ATP5MG and NSF and ATP5PD and ATP5MF and ATP5PF and ATP5ME and ATP5PB) or (ATP5MC3 and ATP5MG and NSF and ATP5PD and ATP5PB and ATP5MF and ATP5PF and ATP5ME) or (ATP5MG and NSF and ATP5PD and ATP5PF and ATP5PB and ATP5MF and ATP5ME and ATP5MC3) or (ATP5MC2 and NSF and ATP5PF and ATP5PB and ATP5PD and ATP5ME and ATP5MG and ATP5MF) or (NSF and ATP5MF and ATP5PD and ATP5MC1 and ATP5ME and ATP5PB and ATP5MG and ATP5PF) or (ATP5MG and NSF and ATP5MC1 and ATP5MF and ATP5PF and ATP5PB and ATP5PD and ATP5ME) or (NSF and ATP5PF and ATP5PB and ATP5PD and ATP5ME and ATP5MG and ATP5MC2 and ATP5MF) or (ATP5MG and NSF and ATP5MC1 and ATP5PD and ATP5MF and ATP5PF and ATP5ME and ATP5PB) or (ATP5MG and NSF and ATP5PD and ATP5PF and ATP5PB and ATP5MF and ATP5MC1 and ATP5ME) or (ATP5MG and NSF and ATP5MC1 and ATP5PD and ATP5MF and ATP5PB and ATP5PF and ATP5ME) or (ATP5MC3 and ATP5MG and NSF and ATP5PD and ATP5MF and ATP5PF and ATP5ME and ATP5PB) or (ATP5MC3 and ATP5MG and NSF and ATP5PD and ATP5PB and ATP5MF and ATP5PF and ATP5ME)or (ATP5MG and NSF and ATP5PD and ATP5PF and ATP5MF and ATP5MC3 and ATP5ME and ATP5PB) or (NSF and ATP5PB and ATP5PD and ATP5ME and ATP5MC3 and ATP5MG and ATP5MF and ATP5PF) or (ATP5MG and NSF and ATP5PD and ATP5MF and ATP5MC2 and ATP5PF and ATP5ME and ATP5PB) or (ATP5MG and NSF and ATP5MC1 and ATP5PD and ATP5MF and ATP5PB and ATP5PF and ATP5ME) or (ATP5MG and NSF and ATP5MC1 and ATP5PB and ATP5PD and ATP5MF and ATP5PF and ATP5ME) or (ATP5MG and NSF and ATP5PD and ATP5MF and ATP5PF and ATP5ME and ATP5MC3 and ATP5PB) or (ATP5MC3 and ATP5MG and NSF and ATP5PD and ATP5MF and ATP5PF and ATP5ME and ATP5PB) or (ATP5MC2 and NSF and ATP5MF and ATP5PB and ATP5PD and ATP5ME and ATP5MG and ATP5PF) or (NSF and ATP5PD and ATP5ME and ATP5PB and ATP5MG and ATP5MC2 and ATP5PF and ATP5MF) or (ATP5MG and NSF and ATP5PD and ATP5MF and ATP5PF and ATP5MC1 and ATP5ME and ATP5PB) or (ATP5MG and NSF and ATP5MC1 and ATP5PD and ATP5MF and ATP5PF and ATP5ME and ATP5PB) or (ATP5MG and NSF and ATP5PD and ATP5MF and ATP5PF and ATP5ME and ATP5MC3 and ATP5PB) or (ATP5MG and NSF and ATP5PD and ATP5MC2 and ATP5PB and ATP5MF and ATP5PF and ATP5ME) or (ATP5MC3 and NSF and ATP5PB and ATP5PF and ATP5PD and ATP5ME and ATP5MG and ATP5MF) or (ATP5MG and NSF and ATP5MC1 and ATP5PD and ATP5MF and ATP5PF and ATP5ME and ATP5PB) or (ATP5MC3 and NSF and ATP5PB and ATP5PD and ATP5PF and ATP5ME and ATP5MG and ATP5MF) or (ATP5MC2 and NSF and ATP5PD and ATP5ME and ATP5PB and ATP5MG and ATP5PF and ATP5MF) or (ATP5MG and NSF and ATP5PD and ATP5MF and ATP5PB and ATP5PF and ATP5ME and ATP5MC3) or (ATP5MG and NSF and ATP5PD and ATP5MF and ATP5MC2 and ATP5PF and ATP5ME and ATP5PB) or (ATP5MG and ATP5MC2 and NSF and ATP5PD and ATP5MF and ATP5PF and ATP5ME and ATP5PB) or (ATP5MG and NSF and ATP5PD and ATP5MF and ATP5PB and ATP5PF and ATP5MC1 and ATP5ME) or (NSF and ATP5PB and ATP5PD and ATP5PF and ATP5ME and ATP5MG and ATP5MF and ATP5MC3) or (ATP5MG and NSF and ATP5PD and ATP5PB and ATP5MF and ATP5PF and ATP5ME and ATP5MC3) or (ATP5MC2 and NSF and ATP5PF and ATP5PD and ATP5ME and ATP5PB and ATP5MG and ATP5MF) or (NSF and ATP5PB and ATP5PD and ATP5ME and ATP5MC3 and ATP5MG and ATP5PF and ATP5MF) or (ATP5MG and ATP5MC2 and NSF and ATP5PD and ATP5PB and ATP5MF and ATP5PF and ATP5ME) or (ATP5MG and ATP5MC2 and NSF and ATP5PD and ATP5MF and ATP5PB and ATP5PF and ATP5ME) or (ATP5MG and NSF and ATP5PD and ATP5PF and ATP5MF and ATP5MC1 and ATP5ME and ATP5PB) or (ATP5MG and NSF and ATP5MC1 and ATP5PD and ATP5MF and ATP5PF and ATP5ME and ATP5PB) or (ATP5MG and NSF and ATP5MC1 and ATP5MF and ATP5PB and ATP5PD and ATP5PF and ATP5ME) or (NSF and ATP5PB and ATP5PD and ATP5ME and ATP5MG and ATP5PF and ATP5MC3 and ATP5MF) or (ATP5MG and NSF and ATP5MC1 and ATP5PD and ATP5MF and ATP5PB and ATP5PF and ATP5ME) or (NSF and ATP5PD and ATP5ME and ATP5PB and ATP5MG and ATP5MC2 and ATP5PF and ATP5MF) or (ATP5MC3 and ATP5MG and NSF and ATP5PD and ATP5PF and ATP5PB and ATP5MF and ATP5ME) or (ATP5MG and NSF and ATP5MC1 and ATP5PB and ATP5MF and ATP5PD and ATP5PF and ATP5ME) or (NSF and ATP5PB and ATP5PD and ATP5PF and ATP5ME and ATP5MC3 and ATP5MG and ATP5MF) or (NSF and ATP5PF and ATP5PB and ATP5PD and ATP5MC1 and ATP5ME and ATP5MG and ATP5MF) or (ATP5MG and NSF and ATP5PD and ATP5MF and ATP5PB and ATP5PF and ATP5MC2 and ATP5ME) or (ATP5MG and NSF and ATP5PD and ATP5PF and ATP5MF and ATP5PB and ATP5MC3 and ATP5ME) or (ATP5MG and NSF and ATP5PD and ATP5MF and ATP5PB and ATP5PF and ATP5MC3 and ATP5ME) or (NSF and ATP5PD and ATP5PF and ATP5ME and ATP5PB and ATP5MG and ATP5MF and ATP5MC3) or (NSF and ATP5MF and ATP5PD and ATP5ME and ATP5PB and ATP5MG and ATP5MC2 and ATP5PF) or (NSF and ATP5MF and ATP5PF and ATP5PB and ATP5PD and ATP5ME and ATP5MG and ATP5MC3) or (NSF and ATP5PB and ATP5PD and ATP5ME and ATP5MG and ATP5MC2 and ATP5PF and ATP5MF) or (ATP5MC2 and NSF and ATP5MF and ATP5PB and ATP5PD and ATP5ME and ATP5MG and ATP5PF) or (ATP5MC3 and NSF and ATP5PB and ATP5PF and ATP5PD and ATP5ME and ATP5MG and ATP5MF) or (NSF and ATP5PB and ATP5PD and ATP5MC1 and ATP5ME and ATP5MG and ATP5MF and ATP5PF) or (ATP5MG and NSF and ATP5PD and ATP5PB and ATP5PF and ATP5MF and ATP5MC1 and ATP5ME) or (NSF and ATP5PB and ATP5PD and ATP5ME and ATP5MG and ATP5MC2 and ATP5MF and ATP5PF) or (NSF and ATP5MF and ATP5PB and ATP5PD and ATP5MC1 and ATP5ME and ATP5MG and ATP5PF) or (ATP5MG and NSF and ATP5PD and ATP5MF and ATP5PF and ATP5MC3 and ATP5ME and ATP5PB) or (NSF and ATP5PD and ATP5ME and ATP5PB and ATP5MG and ATP5MC2 and ATP5MF and ATP5PF) or (ATP5MG and NSF and ATP5PD and ATP5PB and ATP5PF and ATP5MF and ATP5MC1 and ATP5ME) or (ATP5MG and NSF and ATP5MC1 and ATP5MF and ATP5PB and ATP5PD and ATP5PF and ATP5ME) or (NSF and ATP5MF and ATP5PB and ATP5PD and ATP5ME and ATP5MG and ATP5PF and ATP5MC3) or (NSF and ATP5PB and ATP5PD and ATP5MC1 and ATP5ME and ATP5MG and ATP5MF and ATP5PF) or (ATP5MG and NSF and ATP5MC1 and ATP5MF and ATP5PF and ATP5PD and ATP5ME and ATP5PB) or (ATP5MG and NSF and ATP5PD and ATP5PB and ATP5MC2 and ATP5MF and ATP5PF and ATP5ME) or (NSF and ATP5PB and ATP5PD and ATP5PF and ATP5ME and ATP5MG and ATP5MF and ATP5MC3) or (ATP5MC2 and NSF and ATP5PF and ATP5PD and ATP5ME and ATP5PB and ATP5MG and ATP5MF) or (ATP5MG and NSF and ATP5MC1 and ATP5MF and ATP5PB and ATP5PD and ATP5PF and ATP5ME) or (NSF and ATP5PB and ATP5PD and ATP5ME and ATP5MC3 and ATP5MG and ATP5MF and ATP5PF) or (NSF and ATP5PB and ATP5PD and ATP5MC1 and ATP5ME and ATP5MG and ATP5PF and ATP5MF) or (ATP5MG and NSF and ATP5PD and ATP5MF and ATP5PF and ATP5ME and ATP5MC3 and ATP5PB) or (ATP5MG and NSF and ATP5PD and ATP5MC2 and ATP5MF and ATP5PF and ATP5ME and ATP5PB) or (ATP5MG and NSF and ATP5MC1 and ATP5PD and ATP5MF and ATP5PF and ATP5ME and ATP5PB) or (NSF and ATP5PB and ATP5PD and ATP5ME and ATP5MG and ATP5MC2 and ATP5MF and ATP5PF) or (NSF and ATP5MF and ATP5PF and ATP5PD and ATP5ME and ATP5MC3 and ATP5PB and ATP5MG) or (ATP5MC3 and NSF and ATP5PF and ATP5PB and ATP5PD and ATP5ME and ATP5MG and ATP5MF) or (NSF and ATP5PB and ATP5PD and ATP5ME and ATP5MG and ATP5PF and ATP5MC3 and ATP5MF) or (ATP5MC3 and NSF and ATP5PD and ATP5ME and ATP5PB and ATP5MG and ATP5PF and ATP5MF) or (ATP5MG and NSF and ATP5MC1 and ATP5PD and ATP5MF and ATP5PB and ATP5PF and ATP5ME) or (ATP5MG and ATP5MC2 and NSF and ATP5PD and ATP5PB and ATP5MF and ATP5PF and ATP5ME) or (ATP5MG and ATP5MC2 and NSF and ATP5PD and ATP5MF and ATP5PF and ATP5ME and ATP5PB) or (ATP5MC2 and NSF and ATP5PB and ATP5PD and ATP5ME and ATP5MG and ATP5PF and ATP5MF) or (NSF and ATP5MF and ATP5PF and ATP5PD and ATP5MC1 and ATP5ME and ATP5PB and ATP5MG) or (ATP5MG and NSF and ATP5PD and ATP5MF and ATP5PF and ATP5MC3 and ATP5ME and ATP5PB) or (ATP5MG and ATP5MC2 and NSF and ATP5PD and ATP5MF and ATP5PB and ATP5PF and ATP5ME) or (ATP5MG and ATP5MC2 and NSF and ATP5PD and ATP5PB and ATP5PF and ATP5MF and ATP5ME) or (ATP5MC3 and ATP5MG and NSF and ATP5PD and ATP5PB and ATP5MF and ATP5PF and ATP5ME) or (ATP5MC3 and NSF and ATP5MF and ATP5PB and ATP5PD and ATP5ME and ATP5MG and ATP5PF) or (NSF and ATP5PB and ATP5PD and ATP5ME and ATP5MC3 and ATP5MG and ATP5PF and ATP5MF) or (NSF and ATP5PF and ATP5PD and ATP5ME and ATP5PB and ATP5MG and ATP5MC3 and ATP5MF) or (ATP5MC2 and NSF and ATP5PD and ATP5PF and ATP5ME and ATP5PB and ATP5MG and ATP5MF) or (ATP5MG and NSF and ATP5PD and ATP5MF and ATP5PB and ATP5PF and ATP5MC3 and ATP5ME) or (NSF and ATP5MF and ATP5PB and ATP5PF and ATP5PD and ATP5ME and ATP5MG and ATP5MC3) or (NSF and ATP5PD and ATP5ME and ATP5PB and ATP5MG and ATP5PF and ATP5MC3 and ATP5MF) or (ATP5MG and NSF and ATP5PD and ATP5MF and ATP5PB and ATP5MC1 and ATP5PF and ATP5ME) or (ATP5MC2 and NSF and ATP5MF and ATP5PB and ATP5PD and ATP5ME and ATP5MG and ATP5PF) or (ATP5MG and NSF and ATP5PD and ATP5PB and ATP5MF and ATP5PF and ATP5ME and ATP5MC3) or (NSF and ATP5MF and ATP5PB and ATP5PD and ATP5ME and ATP5MG and ATP5MC2 and ATP5PF) or (NSF and ATP5PB and ATP5PD and ATP5ME and ATP5MG and ATP5MC3 and ATP5MF and ATP5PF) or (ATP5MG and NSF and ATP5PD and ATP5MF and ATP5MC2 and ATP5PB and ATP5PF and ATP5ME) or (ATP5MG and NSF and ATP5PD and ATP5PF and ATP5MF and ATP5MC1 and ATP5ME and ATP5PB) or (ATP5MG and NSF and ATP5MC1 and ATP5PD and ATP5PF and ATP5MF and ATP5PB and ATP5ME) or (NSF and ATP5MF and ATP5PD and ATP5PF and ATP5ME and ATP5MC3 and ATP5PB and ATP5MG) or (ATP5MG and NSF and ATP5MC1 and ATP5PD and ATP5MF and ATP5PB and ATP5PF and ATP5ME) or (ATP5MG and NSF and ATP5PD and ATP5MF and ATP5PB and ATP5PF and ATP5ME and ATP5MC3) or (NSF and ATP5PD and ATP5PF and ATP5ME and ATP5PB and ATP5MG and ATP5MC2 and ATP5MF) or (ATP5MC2 and NSF and ATP5MF and ATP5PD and ATP5ME and ATP5PB and ATP5MG and ATP5PF) or (ATP5MG and NSF and ATP5MC1 and ATP5MF and ATP5PB and ATP5PD and ATP5PF and ATP5ME) or (ATP5MC3 and NSF and ATP5PB and ATP5PD and ATP5ME and ATP5MG and ATP5PF and ATP5MF) or (ATP5MG and NSF and ATP5PD and ATP5PB and ATP5MF and ATP5PF and ATP5ME and ATP5MC3) or (ATP5MG and NSF and ATP5PD and ATP5MF and ATP5MC1 and ATP5PF and ATP5ME and ATP5PB) or (ATP5MG and ATP5MC2 and NSF and ATP5PD and ATP5MF and ATP5PB and ATP5PF and ATP5ME) or (ATP5MG and NSF and ATP5PD and ATP5MF and ATP5PF and ATP5ME and ATP5MC3 and ATP5PB) or (ATP5MC2 and NSF and ATP5PB and ATP5PD and ATP5ME and ATP5MG and ATP5MF and ATP5PF) or (ATP5MC3 and NSF and ATP5PB and ATP5PD and ATP5ME and ATP5MG and ATP5MF and ATP5PF) or (ATP5MC3 and NSF and ATP5MF and ATP5PD and ATP5ME and ATP5PB and ATP5MG and ATP5PF) or (ATP5MG and NSF and ATP5MC1 and ATP5PF and ATP5MF and ATP5PB and ATP5PD and ATP5ME) or (ATP5MG and NSF and ATP5MC1 and ATP5MF and ATP5PD and ATP5PF and ATP5ME and ATP5PB) or (NSF and ATP5MF and ATP5PF and ATP5PB and ATP5PD and ATP5ME and ATP5MC3 and ATP5MG) or (ATP5MG and NSF and ATP5MC1 and ATP5PD and ATP5PB and ATP5PF and ATP5MF and ATP5ME) or (NSF and ATP5PF and ATP5PB and ATP5PD and ATP5ME and ATP5MC3 and ATP5MG and ATP5MF) or (ATP5MG and NSF and ATP5PD and ATP5MC2 and ATP5PB and ATP5PF and ATP5MF and ATP5ME) or (ATP5MG and NSF and ATP5PD and ATP5MF and ATP5PB and ATP5PF and ATP5ME and ATP5MC3) or (ATP5MC3 and NSF and ATP5MF and ATP5PB and ATP5PD and ATP5PF and ATP5ME and ATP5MG) or (NSF and ATP5MF and ATP5PB and ATP5PF and ATP5PD and ATP5ME and ATP5MC3 and ATP5MG) or (ATP5MG and NSF and ATP5PD and ATP5MF and ATP5PB and ATP5PF and ATP5MC3 and ATP5ME) or (ATP5MC3 and ATP5MG and NSF and ATP5PD and ATP5PF and ATP5MF and ATP5ME and ATP5PB) or (ATP5MG and NSF and ATP5PD and ATP5PB and ATP5PF and ATP5MF and ATP5MC1 and ATP5ME) or (NSF and ATP5MF and ATP5PB and ATP5PD and ATP5ME and ATP5MG and ATP5PF and ATP5MC3) or (ATP5MG and NSF and ATP5MC1 and ATP5PD and ATP5PB and ATP5PF and ATP5MF and ATP5ME) or (NSF and ATP5PB and ATP5PD and ATP5PF and ATP5ME and ATP5MG and ATP5MC2 and ATP5MF) or (NSF and ATP5PD and ATP5PF and ATP5MC1 and ATP5ME and ATP5PB and ATP5MG and ATP5MF) or (NSF and ATP5PD and ATP5ME and ATP5PB and ATP5MG and ATP5MC2 and ATP5MF and ATP5PF) or (ATP5MC2 and NSF and ATP5PB and ATP5PD and ATP5ME and ATP5MG and ATP5MF and ATP5PF) or (ATP5MC3 and ATP5MG and NSF and ATP5PD and ATP5MF and ATP5PF and ATP5ME and ATP5PB) or (ATP5MG and NSF and ATP5MC1 and ATP5PB and ATP5PF and ATP5MF and ATP5PD and ATP5ME) or (ATP5MG and NSF and ATP5MC1 and ATP5PD and ATP5MF and ATP5PB and ATP5PF and ATP5ME) or (ATP5MG and NSF and ATP5PD and ATP5PB and ATP5PF and ATP5MF and ATP5MC3 and ATP5ME) or (NSF and ATP5PB and ATP5PD and ATP5ME and ATP5MG and ATP5MC2 and ATP5PF and ATP5MF) or (ATP5MG and NSF and ATP5PD and ATP5MF and ATP5MC2 and ATP5PF and ATP5ME and ATP5PB) or (NSF and ATP5MF and ATP5PB and ATP5PD and ATP5ME and ATP5MC3 and ATP5MG and ATP5PF) or (NSF and ATP5MF and ATP5PD and ATP5ME and ATP5MC3 and ATP5PB and ATP5MG and ATP5PF) or (NSF and ATP5MF and ATP5PF and ATP5PD and ATP5ME and ATP5PB and ATP5MG and ATP5MC3) or (ATP5MG and NSF and ATP5PD and ATP5PB and ATP5PF and ATP5MF and ATP5MC2 and ATP5ME) or (ATP5MC3 and NSF and ATP5PD and ATP5ME and ATP5PB and ATP5MG and ATP5MF and ATP5PF) or (ATP5MG and ATP5MC2 and NSF and ATP5PD and ATP5MF and ATP5PB and ATP5PF and ATP5ME) or (NSF and ATP5PB and ATP5PD and ATP5ME and ATP5MC3 and ATP5MG and ATP5MF and ATP5PF) or (ATP5MG and NSF and ATP5PD and ATP5MF and ATP5MC2 and ATP5PB and ATP5PF and ATP5ME) or (ATP5MC3 and ATP5MG and NSF and ATP5PD and ATP5PB and ATP5PF and ATP5MF and ATP5ME) or (ATP5MC3 and ATP5MG and NSF and ATP5PD and ATP5PF and ATP5MF and ATP5ME and ATP5PB) or (ATP5MG and NSF and ATP5PD and ATP5PB and ATP5MF and ATP5PF and ATP5MC1 and ATP5ME) or (NSF and ATP5PB and ATP5PD and ATP5PF and ATP5MC1 and ATP5ME and ATP5MG and ATP5MF) or (ATP5MC2 and NSF and ATP5PD and ATP5ME and ATP5PB and ATP5MG and ATP5MF and ATP5PF) or (ATP5MC2 and NSF and ATP5MF and ATP5PB and ATP5PD and ATP5ME and ATP5MG and ATP5PF) or (ATP5MG and NSF and ATP5PD and ATP5PB and ATP5MF and ATP5MC1 and ATP5PF and ATP5ME) or (ATP5MG and NSF and ATP5MC1 and ATP5MF and ATP5PB and ATP5PF and ATP5PD and ATP5ME) or (ATP5MC3 and ATP5MG and NSF and ATP5PD and ATP5PF and ATP5MF and ATP5PB and ATP5ME) or (NSF and ATP5PB and ATP5PD and ATP5ME and ATP5MG and ATP5MC2 and ATP5MF and ATP5PF)or (ATP5MC3 and ATP5MG and NSF and ATP5PD and ATP5PB and ATP5PF and ATP5MF and ATP5ME) or (ATP5MG and NSF and ATP5PD and ATP5MF and ATP5PF and ATP5ME and ATP5MC3 and ATP5PB) or (NSF and ATP5PB and ATP5PF and ATP5PD and ATP5MC1 and ATP5ME and ATP5MG and ATP5MF) or (ATP5MG and NSF and ATP5MC1 and ATP5PD and ATP5MF and ATP5PF and ATP5ME and ATP5PB) or (ATP5MG and NSF and ATP5PD and ATP5MF and ATP5PB and ATP5PF and ATP5MC1 and ATP5ME) or (NSF and ATP5MF and ATP5PB and ATP5PD and ATP5MC1 and ATP5ME and ATP5MG and ATP5PF) or (ATP5MG and ATP5MC2 and NSF and ATP5PD and ATP5PB and ATP5MF and ATP5PF and ATP5ME)) and (ATP5PO and ATP5MGL and DMAC2L).
- 5 Proton [mitochondrion] + Nicotinamide Adenine Dinucleotide - Reduced [mitochondrion] + Ubiquinone-10 [mitochondrion] => Nicotinamide Adenine Dinucleotide [mitochondrion] + Ubiquinol-10 [mitochondrion] + 4 Proton [mitochondrial intermembrane space]. NADH2 u10mi, encoded by (NDUFB9 and NDUFS2 and NDUFS1 and NDUFA6 and NDUFA12 and NDUFB3 and NDUFB4 and NDUFS6 and NDUFC2 and NDUFA3 and NDUFA1 and NDUFS7 and NDUFS8 and NDUFB6 and NDUFC1 and NDUFA10 and NDUFS5 and NDUFB10 and MT-ND3 and TUSC3 and NDUFS3 and MT-ND6 and MT-ND4L and NDUFB1 and NDUFA7 and NDUFV1 and NDUFA5 and MT-ND4 and COXFA4 and NDUFA13 and NDUFB8 and NDUFA9 and NDUFA11 and NDUFB5 and NDUFS4 and NDUFB7 and MT-ND2 and NDUFA2 and NDUFA8 and NDUFB2 and MT-ND1 and NDUFV3 and NDUFAB1 and NDUFV2 and MT-ND5) or (NDUFB9 and NDUFS2 and NDUFS1 and NDUFA12 and NDUFA6 and NDUFB3 and NDUFB4 and NDUFS6 and NDUFA3 and NDUFC2 and NDUFA1 and NDUFS7 and NDUFS8 and TUSC3 and NDUFC1 and NDUFV3 and NDUFA10 and NDUFS5 and NDUFB10 and MT-ND3 and NDUFS3 and MT-ND6 and NDUFB6 and MT-ND4L and NDUFB1 and NDUFA7 and NDUFA5 and NDUFV1 and MT-ND4 and COXFA4 and NDUFA13 and NDUFB8 and NDUFA9 and NDUFA11 and NDUFB5 and NDUFS4 and MT-ND2 and NDUFB7 and NDUFA2 and NDUFA8 and NDUFB2 and NDUFAB1 and MT-ND1 and MT-ND5 and NDUFV2) or (NDUFB9 and NDUFS2 and NDUFS1 and NDUFA12 and NDUFA6 and NDUFB3 and NDUFB4 and NDUFS6 and NDUFC2 and NDUFA3 and NDUFS7 and NDUFA1 and NDUFS8 and TUSC3 and NDUFB6 and NDUFC1 and NDUFA10 and NDUFS5 and NDUFB10 and MT-ND3 and NDUFS3 and MT-ND6 and MT-ND4L and NDUFB1 and NDUFA7 and NDUFA5 and NDUFV1 and MT-ND4 and COXFA4 and NDUFA13 and NDUFB8 and NDUFA9 and NDUFB5 and NDUFA11 and NDUFS4 and MT-ND2 and NDUFB7 and NDUFA2 and NDUFA8 and NDUFB2 and NDUFV3 and NDUFAB1 and MT-ND1 and MT-ND5 and NDUFV2) or (NDUFB9 and NDUFS2 and NDUFS1 and NDUFA6 and NDUFA12 and NDUFB3 and NDUFB4 and NDUFS6 and NDUFC2 and NDUFA3 and NDUFS7 and NDUFA1 and NDUFS8 and NDUFC1 and NDUFA10 and NDUFS5 and MT-ND3 and NDUFB10 and NDUFS3 and TUSC3 and MT-ND6 and NDUFB6 and MT-ND4L and NDUFB1 and NDUFA7 and NDUFV1 and NDUFA5 and MT-ND4 and COXFA4 and NDUFA13 and NDUFB8 and NDUFA9 and NDUFB5 and NDUFA11 and NDUFS4 and NDUFB7 and MT-ND2 and NDUFA2 and NDUFA8 and NDUFB2 and NDUFAB1 and MT-ND1 and NDUFV3 and NDUFV2 and MT-ND5) or (NDUFB9 and NDUFS2 and NDUFS1 and NDUFA12 and NDUFA6 and NDUFB3 and NDUFB4 and NDUFS6 and NDUFA3 and NDUFC2 and NDUFA1 and NDUFS7 and NDUFS8 and NDUFC1 and NDUFV3 and NDUFA10 and NDUFS5 and NDUFB10 and MT-ND3 and NDUFS3 and TUSC3 and MT-ND6 and MT-ND4L and NDUFB6 and NDUFB1 and NDUFA7 and NDUFV1 and NDUFA5 and MT-ND4 and COXFA4 and NDUFA13 and NDUFB8 and NDUFA9 and NDUFA11 and NDUFB5 and NDUFS4 and NDUFB7 and MT-ND2 and NDUFA2 and NDUFA8 and NDUFB2 and NDUFAB1 and MT-ND1 and MT-ND5 and NDUFV2) or (NDUFB9 and NDUFS2 and NDUFS1 and NDUFA12 and NDUFA6 and NDUFB3 and NDUFB4 and NDUFS6 and NDUFA3 and NDUFC2 and NDUFS7 and NDUFA1 and NDUFS8 and NDUFB6 and NDUFC1 and NDUFV3 and NDUFA10 and NDUFS5 and MT-ND3 and NDUFB10 and NDUFS3 and TUSC3 and MT-ND6 and MT-ND4L and NDUFB1 and NDUFA7 and NDUFV1 and NDUFA5 and MT-ND4 and COXFA4 and NDUFA13 and NDUFB8 and NDUFA9 and NDUFA11 and NDUFB5 and NDUFS4 and NDUFB7 and MT-ND2 and NDUFA2 and NDUFA8 and NDUFB2 and MT-ND1 and NDUFAB1 and NDUFV2 and MT-ND5) or (NDUFB9 and NDUFS2 and NDUFS1 and NDUFA6 and NDUFA12 and NDUFB3 and NDUFB4 and NDUFS6 and NDUFC2 and NDUFA3 and NDUFA1 and NDUFS7 and NDUFS8 and TUSC3 and NDUFC1 and NDUFA10 and NDUFS5 and MT-ND3 and NDUFB10 and NDUFS3 and MT-ND6 and NDUFB6 and MT-ND4L and NDUFB1 and NDUFA7 and NDUFV1 and NDUFA5 and MT-ND4 and COXFA4 and NDUFA13 and NDUFB8 and NDUFA9 and NDUFB5 and NDUFA11 and NDUFS4 and NDUFB7 and MT-ND2 and NDUFA2 and NDUFA8 and NDUFB2 and MT-ND1 and NDUFV3 and NDUFAB1 and MT-ND5 and NDUFV2) or (NDUFB9 and NDUFS2 and NDUFS1 and NDUFA6 and NDUFA12 and NDUFB3 and NDUFB4 and NDUFS6 and NDUFC2 and NDUFA3 and NDUFS7 and NDUFA1 and NDUFS8 and TUSC3 and NDUFB6 and NDUFC1 and NDUFV3 and NDUFA10 and NDUFS5 and MT-ND3 and NDUFB10 and NDUFS3 and MT-ND6 and MT-ND4L and NDUFB1 and NDUFA7 and NDUFA5 and NDUFV1 and MT-ND4 and COXFA4 and NDUFA13 and NDUFB8 and NDUFA9 and NDUFB5 and NDUFA11 and NDUFS4 and NDUFB7 and MT-ND2 and NDUFA2 and NDUFA8 and NDUFB2 and NDUFAB1 and MT-ND1 and MT-ND5 and NDUFV2 and NDUFB11).
- 2 Proton [mitochondrion] + 2 Ferricytochrome C [mitochondrion] + Ubiquinol-10 [mitochondrion] => Ubiquinone-10 [mitochondrion] + 2 Ferrocytochrome C [mitochondrion] + 4 Proton [mitochondrial intermembrane space]. CYOR u10mi, encoded by (UQCRC1 and UQCRH and MT-CYB and UQCR10 and UQCR11 and UQCRC2 and UQCRFS1 and CYC1 and UQCRQ and UQCRB) or (UQCRC1 and UQCRH and MT-CYB and UQCR10 and UQCR11 and UQCRC2 and CYC1 and UQCRFS1 and UQCRQ and UQCRB).
- Oxygen [mitochondrion] + 7.92 Proton [mitochondrion] + 4 Ferrocytochrome C [mitochondrion] => 1.96 Water [mitochondrion] + 4 Ferricytochrome C [mitochondrion] + 0.02 Superoxide [mitochondrion] + 4 Proton [mitochondrial intermembrane space]. CYOOm3i, encoded by COX8A and COX7A2 and COX5B and COX4I1 and COX8C and COX7A2L and COX7C and MT-CO1 and COX7B and COX6A2 and COX6C and MT-CO2 and COX5A and COX6B2 and MT-CO3 and COX7B2 and COX7A1 and COX6B1 and COX4I2 and COX6A1.
- Oxygen [mitochondrion] + 8 Proton [mitochondrion] + 4 Ferrocytochrome C [mitochondrion] => 2 Water [mitochondrion] + 4 Ferricytochrome C [mitochondrion] + 4 Proton [mitochondrial intermembrane space]. CYOOm2i, encoded by (UQCRC1 and UQCRH and MT-CYB and UQCR11 and UQCR10 and UQCRC2 and CYC1 and UQCRFS1 and UQCRQ and UQCRB and COX6A1 and COX7A2 and COX6B1 and COX7C and COX4I1 and COX7B and COX5B and COX6A2 and COX6C and COX7B2 and COX8A and COX5A and COX8C) or (UQCRC1 and UQCRH and UQCR10 and UQCR11 and MT-CYB and UQCRC2 and UQCRFS1 and CYC1 and UQCRQ and UQCRB and COX6A1 and COX7A2 and COX6B1 and COX7C and COX4I1 and COX7B and COX5B and COX6A2 and COX6C and COX7B2 and COX8A and COX5A and COX8C).